Organism: Homo sapiens
Source: CORUM
Cell line: HeLa cells
Purification: coimmunoprecipitation
Reference: PMID 15102850

Subunits (8):
- BLOC1S1 (biogenesis of lysosomal organelles complex 1 subunit 1): Biogenesis of lysosome-related organelles complex 1 subunit 1
- BLOC1S5 (biogenesis of lysosomal organelles complex 1 subunit 5): Biogenesis of lysosome-related organelles complex 1 subunit 5
- BLOC1S6 (biogenesis of lysosomal organelles complex 1 subunit 6): Biogenesis of lysosome-related organelles complex 1 subunit 6
- SNAPIN (SNAP associated protein): SNARE-associated protein Snapin
- BLOC1S4 (biogenesis of lysosomal organelles complex 1 subunit 4): Biogenesis of lysosome-related organelles complex 1 subunit 4
- DTNBP1 (dystrobrevin binding protein 1): Dysbindin
- BLOC1S3 (biogenesis of lysosomal organelles complex 1 subunit 3): Biogenesis of lysosome-related organelles complex 1 subunit 3
- BLOC1S2 (biogenesis of lysosomal organelles complex 1 subunit 2): Biogenesis of lysosome-related organelles complex 1 subunit 2

Complex: BLOC-1 (biogenesis of lysosome-related organelles complex 1)
The authors identified Snapin, BLOS1, BLOS2, and BLOS3 as subunits of BLOC-1 and found that the HPS mouse model strain, reduced pigmentation, carries a nonsense mutation in BLOS3. The genes encoding these proteins may underlie the pathogenesis of novel forms of HPS in patients having no detectable mutation in any of the genes that cause HPS types 1-7.
Functions: BLOC complex
Disease: PLDN, MUTED, CNO and DTNBP1 are involved in Hermansky-Pudlak syndrome (HPS), a genetic disorder characterized by hypopigmentation and platelet storage pool deficiency.
